Pathway figure: Mouse models of nonalcoholic fatty liver disease (NAFLD): pathomechanisms and pharmacotherapies
Paper: Mouse models of nonalcoholic fatty liver disease (NAFLD): pathomechanisms and pharmacotherapies. Tingyu Fang, et al. Int J Biol Sci. 2022;18(15):5681-5697. PMC9576517, F2
Possible Homo sapiens genes, matched automatically to the figure's text: MERTK, TBK1, ACY1, ANXA5, FOXA3, PER1, TGFA, ELF2, FASN, CCL2, FOXO1, CXCR6
Possible Mus musculus genes, matched automatically to the figure's text: Mertk, Tbk1, Acy1, anx, Anxa5, Foxa3, Per1, wam, Tgfa, Elf2, Fasn, Ccl2, Fasl, Foxo1, Cxcr6

Caption: The pathogenesis and therapeutic targets of NAFLD/NASH. A: In hepatocytes, lipid synthesis, mitochondrial energy homeostasis, endoplasmic reticulum stress, novel mechanisms of peroxisomal involvement in the pathogenesis of NAFLD. The lipotoxicity arising from free fatty acid produced in hepatocytes elevates the secretion of cytokines and chemokines that affect other non-parenchymal cells, including kupffer cells, HSC, LESC. B-C: AcAc secreted by hepatocyte mitochondria can enter macrophages across cells, and metabolites of ECM can inhibit HSC activation when catalyzed by SCOT. Some pathways such as the MerTK-ERK1/2 pathway, produce TGF-β, which stimulates the activation of HSC. Anx A5 is a protein that influences the phenotypic switch from M1 to M2 in hepatic macrophages, which secrete cytokines with pro-inflammatory effects. D: HSC is stimulated by secreted proteins from other cell types and switches from a resting state to an activated state, producing collagen which in turn causes fibrosis. E-F: LSEC secretes VCAM-1 in a lipotoxic environment, and monocytes have receptors for VCAM-1 on their surface. Adhesion of LSEC to monocytes can contribute to the conversion of monocytes to M2 macrophages. G: CD8 T-cell production of auto-aggression involves IL-15-driven transcriptional programming. Self-attack by CD8 T cells in the liver is involved in liver injury via cell death pathways. Abbreviations: DNL: de novo lipogenesis; ECM: extra cellular matrix; IRE1a: nucleus signaling 1; LSEC: Liver sinusoids endothelial cell; PGC1a: PPAR-gamma co-activator-1 alpha; PSS1: phosphatidylserine synthase1; SCOT: succinyl-CoA:3-ketoacid CoA transferase; TBK1: TANK-binding kinase 1; VCAM1: vascular cell adhesion molecule-1.
